Regulation of Notch Signaling by Glycosylation
Regulation of Notch Signaling by Glycosylation. Pamela Stanley. Curr Opin Struct Biol. ;17(5):530-535. PMC2141538, F1

Mammalian Notch1 is given as an example of Notch receptors in mammals and Drosophila. Notch receptors are cleaved by furin in the Golgi compartment to form heterodimers that span the plasma membrane once. The EGF repeats of Notch1 are colored according to the O-fucose, O-glucose and complex N-glycans attached as described in . Notch ligands also carry EGF repeats but to date no functional effects have been observed in the absence of O-fucose glycans. Ligands require their N-terminal DSL (Delta/Serrate/Lag-2) domain to bind to Notch receptors. Ligand binding is followed by endocytosis of NECD into the ligand cell, cleavage by an ADAM protease at a juxtamembrane site followed by cleavage by a complex containing γ-secretase in the transmembrane region (leaving Val 1744 N-terminal in the case of Notch1). Released NICD goes to the nucleus to complex with the CSL transcriptional repressor bound to the consensus GCTGATAG in promoter regions of genes. The co-activator MAML is recruited and target genes are activated. Well characterized Notch target genes include the Hes and Hey transcriptional repressors.

Candidate Homo sapiens genes, from OCR of the figure and alias matching: CSHL1, NOTCH1, EGF, NOTCH3, NOTCH4, NOTCH2
